Caption: Schematic representation of the canonical and noncanonical NOTCH signaling pathways. A. The canonical Notch signaling pathway is activated by ligand-receptor interactions leading to NICD release and translocation to the nucleus to form a transcriptional activation complex after binding to MAML-1 and CSL. Noncanonical NOTCH signaling regulates target gene expression via mechanisms that do not implicate HES factors. B. Structure of HES factors with conserved domains.
Paper: Recent advances in understanding the role of HES6 in cancers. Imène Krossa, et al. Theranostics. 2022;12(9):4374-4385. PMC9169368, F1
Pathway figure: Recent advances in understanding the role of HES6 in cancers
